A KEGG ortholog group

## Functional classification
  KEGG Orthology (KO) > Brite Hierarchies > Protein families: genetic information processing > Membrane trafficking
  Membrane trafficking > Others > Rho GTPase associated proteins > Rho GTPase-activating proteins

This ortholog is GEM interacting protein.
KEGG ortholog K20653
Symbol: GMIP, ARHGAP46

## Genes in model organisms
  Homo sapiens (human): GMIP
  Mus musculus (house mouse): Gmip
  Rattus norvegicus (rat): Gmip
  Danio rerio (zebrafish): gmip

## Cross-references
  GO: 0005096

## References
  Aresta S et al. A novel Rho GTPase-activating-protein interacts with Gem, a member of the Ras superfamily of GTPases. Biochem J 367:57-65 (2002) PMID:12093360
